Ortholog: dynein axonemal assembly factor 1
KEGG ortholog K19750
Symbol: DNAAF1, LRRC50, ODA7

Diseases
Primary ciliary dyskinesia (H00564)

Functional classification
KEGG Orthology (KO) > Brite Hierarchies > Protein families: signaling and cellular processes > Cilium and associated proteins
KEGG Orthology (KO) > Brite Hierarchies > Protein families: signaling and cellular processes > Cytoskeleton proteins
Cilium and associated proteins > Motile cilia and associated proteins > Dynein assembly factors
Cytoskeleton proteins > Eukaryotic cytoskeleton proteins > Microtubules > Tubulin-binding proteins > Dyneins > Dynein-related proteins

Genes in model organisms
Homo sapiens (human): DNAAF1
Mus musculus (house mouse): Dnaaf1
Drosophila melanogaster (fruit fly): dtr
Rattus norvegicus (rat): Dnaaf1
Danio rerio (zebrafish): dnaaf1

References
Loges NT et al. Deletions and point mutations of LRRC50 cause primary ciliary dyskinesia due to dynein arm defects. Am J Hum Genet 85:883-9 (2009) doi:10.1016/j.ajhg.2009.10.018
Duquesnoy P et al. Loss-of-function mutations in the human ortholog of Chlamydomonas reinhardtii ODA7 disrupt dynein arm assembly and cause primary ciliary dyskinesia. Am J Hum Genet 85:890-6 (2009) doi:10.1016/j.ajhg.2009.11.008
